T cell development enabled by upf1 Drer, tnpo3 Drer, rpl10a Dre. ZDB-PUB-200624-5
GO-CAM causal activity model. Organism: Danio rerio.

Activities:
1. activity of upf1 [PMID 32571908]
   is causally upstream of or within T cell differentiation in thymus [PMID 32571908]

2. activity of upf1 [PMID 32571908]
   is causally upstream of or within, positive effect (+) positive regulation of nuclear-transcribed mRNA catabolic process, nonsense-mediated decay [PMID 32571908]

3. activity of tnpo3 [PMID 32571908]
   is causally upstream of or within T cell differentiation in thymus [PMID 32571908]

4. activity of rpl10a [PMID 32571908]
   is causally upstream of or within T cell differentiation in thymus [PMID 32571908]

Gene products: rpl10a, tnpo3, upf1